A KEGG ortholog group

Pathways:
- Phototransduction - fly (map04745)

Functional classification:
- KEGG Orthology (KO) > Brite Hierarchies > Protein families: signaling and cellular processes > Ion channels
- Ion channels > Voltage-gated cation channels > Transient receptor potential channel (TRP)

Name of this ortholog: transient-receptor-potential-like protein
KEGG ortholog K13803
Symbol: TRPL

Genes in model organisms:
- Drosophila melanogaster (fruit fly): trpl

Cross-references:
- GO: 0015279
- TC: 1.A.4.1.8

References:
- Phillips AM et al. Identification of a Drosophila gene encoding a calmodulin-binding protein with homology to the trp phototransduction gene. Neuron 8:631-42 (1992) PMID:1314616
